# Adrb1
Organism: Mus musculus
Protein name: Beta-1 adrenergic receptor

Ligands in cell-cell communication lists:
- Vip (VIP peptides): listed by LIANA mouse consensus, NicheNet v1; predicted
- Adcyap1 (Pituitary adenylate cyclase-activating polypeptide): listed by NicheNet v1; predicted
- Adm (Pro-adrenomedullin): listed by NicheNet v1; predicted
- Adm2 (Protein ADM2): listed by NicheNet v1; predicted
- Avp (Vasopressin-neurophysin 2-copeptin): listed by NicheNet v1; predicted
- Calca (Calcitonin gene-related peptide 1): listed by NicheNet v1; predicted
- Calcb (Calcitonin gene-related peptide 2): listed by NicheNet v1; predicted
- Cga (Glycoprotein hormones alpha chain): listed by NicheNet v1; predicted
- Crh (Corticotropin-releasing hormone): listed by NicheNet v1; predicted
- Dbh+Slc18a1: listed by CellChatDB v2; Noradrenaline signalling; non-protein signaling
- Dbh+Slc18a2: listed by CellChatDB v2; Noradrenaline signalling; non-protein signaling
- Dbh+Slc6a2: listed by CellChatDB v2; Noradrenaline signalling; non-protein signaling
- Epi (made or released through Th+Ddc+Dbh+Pnmt+Slc18a1+Slc18a2): listed by NeuronChatDB; Neurotransmitter
- Epinephrine: listed by MEBOCOST; metabolite receptor
- Fshb (Follitropin subunit beta): listed by NicheNet v1; predicted
- Gcg (Pro-glucagon): listed by NicheNet v1; predicted
- Ghrh (Somatoliberin): listed by NicheNet v1; predicted
- Gip (Gastric inhibitory polypeptide): listed by NicheNet v1; predicted
- Iapp (Islet amyloid polypeptide): listed by NicheNet v1; predicted
- Insl3 (Insulin-like 3): listed by NicheNet v1; predicted
- Lhb (Lutropin subunit beta): listed by NicheNet v1; predicted
- NE (made or released through Th+Ddc+Dbh+Slc18a1+Slc18a2): listed by NeuronChatDB; Neurotransmitter
- Norepinephrine: listed by MEBOCOST; metabolite receptor
- Npy (Pro-neuropeptide Y): listed by LIANA mouse consensus
- Pnmt+Slc18a1: listed by CellChatDB v2; Adrenaline signalling; non-protein signaling
- Pnmt+Slc18a2: listed by CellChatDB v2; Adrenaline signalling; non-protein signaling
- Pomc (Pro-opiomelanocortin): listed by NicheNet v1; predicted
- Pth (Parathyroid hormone): listed by NicheNet v1; predicted
- Pthlh (Parathyroid hormone-related protein): listed by NicheNet v1; predicted
- Rln1 (Prorelaxin 1): listed by NicheNet v1; predicted
- Rln3 (Relaxin-3): listed by NicheNet v1; predicted
- Sct (Secretin): listed by NicheNet v1; predicted
- Tshb (Thyrotropin subunit beta): listed by NicheNet v1; predicted